A drug group

[Class]
* Neuropsychiatric agent
* DG01491  Muscarinic cholinergic receptor antagonist
* DG01745  Anticholinergic antiparkinson agent

This drug group is Dexetimide.
KEGG drug group DG00856

[Members]
* D03711  Dexetimide (USAN/INN)
* D07804  Dexetimide hydrochloride

[Comment]
* ATC code: N04AA08
